C-FLIP in adaptive immunity
c-FLIP as a master regulator of immune homeostasis and disease mechanisms. Eliana Urbini, et al. Cell Death Dis. 2026 Dec;17(1). PMC13233873, F5

In adaptive immunity c-FLIP is essential for the differentiation of thymocytes, particularly following the double-negative (DN)-3 stage of development, and for the survival of mature, naïve T lymphocytes. In mature, resting T lymphocytes, it inhibits both the extrinsic and, through BIM, intrinsic apoptotic pathway, also counteracting activation-induced cell death (AICD); it reduces autophagy, and it binds the RIPK-1/RIPK3-necroptosis inducers, favouring their recruitment to the DISC, where caspase-8 can mediate inactivator cleavage of RIPK1, with consequent inhibition of necroptosis upon TCR stimulation. Moreover, c-FLIP provides a fundamental co-stimulatory signal to T cells: following TCR ligation, c-FLIPL and caspase-8 rapidly co-localize to lipid rafts, where c-FLIPL favours the recruitment of adaptor proteins TRAF1, TRAF2, TRAF6, RIPK1, and Raf1; RIPK1 is responsible for NF-κB activation, whereas Raf1 leads to activation of ERK; activation of these pathways allows expression of IL-2 and of the CD25 alpha subunit of the interleukin-2 receptor (IL-2R). Notably, c-FLIPL itself also contributes to the termination of T lymphocyte-mediated immune responses since it can increase caspase-8 activity through its weak proteolytic action. c-FLIP can influence the polarization of effector T cells. It has been observed that c-FLIPL drives the acquisition of the Th2 phenotype, confers a high ability to resist activation-induced cell death (AICD) in Th17 cells, and appears to be essential for Treg differentiation and survival. c-FLIP is not indispensable during the development of bone marrow precursor B cells, which, following maturation, migrate to secondary lymphoid organs (spleen and lymph nodes) where they meet the antigens supplied by the circulation. Follicular T helper cells (TFH) and follicular DCs (FDC) express co-stimulatory molecules (such as CD40L) which allow B cell proliferation, immunoglobulin class switching, and somatic hypermutation in response to foreign-antigen recognition, leading to maturation of plasmablasts, plasmacells (PC), and memory B cells in the germinal centre (GC). c-FLIP is essential for sustaining the GC response induced by both toll-like receptors (TLRs) and B cell receptors (BCRs), by balancing the equilibrium between survival signals provided by BCRs and CD40L, and apoptotic signals conveyed by FasR, leading to caspase-8 activation. When CD40 and BCR signaling are triggered simultaneously, they induce resistance to FASR-mediated apoptosis by the strong upregulation of c-FLIP. Following LPS stimulation, TLR signaling can mediate survival signals, conveyed through the NF-κB, ERK, and AKT pathways, and induce apoptosis via the JNK/p38 MAPK pathways. cFLIP is crucial for inhibiting p38 and JNK MAPKs in B cells, thereby enabling the survival of B cells upon LPS stimulation

Automatic matches of the figure's words to Homo sapiens gene names (unchecked): CD4, GC, APC, FAS, CASP8, RIPK3, CD86, CD83, CD82, CD80, CD81, CD84, CD28, TRAF6, TRAF2, RIPK1, IL25, PC, BCR, CD40
